superpathway of menaquinol-8 biosynthesis I

Organisms with evidence: Arabidopsis thaliana, Pseudomonas aeruginosa, Vibrio cholerae, Bacillus subtilis, Escherichia coli str. K-12 substr. MG1655, Yersinia enterocolitica, Catharanthus roseus, Enterococcus faecalis, Synechocystis sp. PCC 6803, Mycobacterium tuberculosis H37Rv
Source: MetaCyc
The source copy stores no step order; order and directions below are inferred from shared metabolites.

Identifier: PWY-5838
Synonyms: vitamin K2 biosynthesis I; superpathway of menaquinone-8 biosynthesis I
Pathway class: Menaquinol Biosynthesis
Sub-pathways: demethylmenaquinol-8 biosynthesis I; menaquinol-8 biosynthesis; 2-carboxy-1,4-naphthoquinol biosynthesis; octaprenyl diphosphate biosynthesis
Linked pathways: (2E,6E)-farnesyl diphosphate -> trans, trans-farnesyl diphosphate biosynthesis; chorismate -> chorismate biosynthesis I
Expected taxonomic range: Halobacteria; Bacteria
Key reactions: o-succinylbenzoate-CoA ligase

Reaction steps:
1. chorismate <=> isochorismate (EC 5.4.4.2; ISOCHORSYN-RXN)
   enzyme: isochorismate synthase [Arabidopsis thaliana], encoded by ICS1 (At1g74710); located in chloroplast
   enzyme: isochorismate synthase [Pseudomonas aeruginosa], encoded by pchA (PA4231)
   enzyme: vibriobactin-specific isochorismate synthase [Vibrio cholerae], encoded by vibC (VC_0773)
   enzyme: isochorismate synthase [Bacillus subtilis], encoded by menF (BSU30830), dhbC (BSU31990)
   enzyme: isochorismate synthase, gene not recorded; cofactors: Mg2+
   enzyme: isochorismate synthase [Escherichia coli], encoded by entC (b0593); cofactors: Mg2+
   enzyme: isochorismate synthase [Escherichia coli], encoded by menF (b2265); cofactors: Mg2+; inhibited by N-ethylmaleimide, 2-mercaptoethanol, L-dithiothreitol; located in cytosol
   enzyme: isochorismate synthase [Yersinia enterocolitica], encoded by irp9 (Q9X9I8)
   enzyme: isochorismate synthase [Catharanthus roseus], encoded by ICS
2. H+ + isochorismate + 2-oxoglutarate => 2-succinyl-5-enolpyruvoyl-6-hydroxy-3-cyclohexene-1-carboxylate + CO2 (EC 2.2.1.9; 2.5.1.64-RXN)
   enzyme: 2-succinyl-6-hydroxy-2,4-cyclohexadiene-1-carboxylate synthase, gene not recorded (protein PHYLLO [multifunctional])
   enzyme: 2-succinyl-5-enolpyruvyl-6-hydroxy-3-cyclohexene-1-carboxylate synthase [Bacillus subtilis], encoded by menD (BSU30820)
   enzyme: 2-succinyl-5-enolpyruvyl-6-hydroxy-3-cyclohexene-1-carboxylate synthase, gene not recorded; cofactors: thiamine diphosphate, Mn2+
   enzyme: 2-succinyl-5-enolpyruvyl-6-hydroxy-3-cyclohexene-1-carboxylate synthase [Escherichia coli], encoded by menD (b2264); cofactors: thiamine diphosphate, Mg2+, Mn2+; inhibited by tetrahydrothiamine diphosphate
   enzyme: 2-succinyl-5-enolpyruvyl-6-hydroxy-3-cyclohexene-1-carboxylate synthase [Enterococcus faecalis], encoded by menD (EF_0448)
   enzyme: 2-succinyl-5-enolpyruvyl-6-hydroxy-3-cyclohexene-1-carboxylate synthase [Synechocystis sp. PCC 6803], encoded by menD (sll0603)
   enzyme: 2-succinyl-5-enolpyruvyl-6-hydroxy-3-cyclohexene-1-carboxylate synthase [Arabidopsis thaliana], encoded by PHYLLO; located in chloroplast
3. 2-succinyl-5-enolpyruvoyl-6-hydroxy-3-cyclohexene-1-carboxylate => (1R,6R)-6-hydroxy-2-succinylcyclohexa-2,4-diene-1-carboxylate + pyruvate (EC 4.2.99.20; RXN-9310)
   enzyme: (1R,6R)-2-succinyl-6-hydroxy-2,4-cyclohexadiene-1-carboxylate synthase [Escherichia coli], encoded by menH (b2263); located in cytosol
   enzyme: (1R,6R)-2-succinyl-6-hydroxy-2,4-cyclohexadiene-1-carboxylate synthase, gene not recorded (protein PHYLLO [multifunctional])
   enzyme: (1R,6R)-2-succinyl-6-hydroxy-2,4-cyclohexadiene-1-carboxylate synthase [Arabidopsis thaliana], encoded by PHYLLO; located in chloroplast
4. (1R,6R)-6-hydroxy-2-succinylcyclohexa-2,4-diene-1-carboxylate => 2-succinylbenzoate + H2O (EC 4.2.1.113; O-SUCCINYLBENZOATE-COA-SYN-RXN)
   enzyme: o-succinylbenzoate synthase, gene not recorded (protein PHYLLO [multifunctional])
   enzyme: o-succinylbenzoate synthase [Escherichia coli], encoded by menC (b2261); cofactors: Mg2+; located in cytosol
   enzyme: O-succinylbenzoate synthase, gene not recorded; cofactors: thiamine diphosphate, Mn2+
   enzyme: o-succinylbenzoate synthase [Bacillus subtilis], encoded by menC (BSU30780)
   enzyme: o-succinylbenzoate synthase [Arabidopsis thaliana], encoded by PHYLLO; located in chloroplast
5. 2-succinylbenzoate + coenzyme A + ATP => 4-(2'-carboxyphenyl)-4-oxobutyryl-CoA + AMP + diphosphate (EC 6.2.1.26; O-SUCCINYLBENZOATE-COA-LIG-RXN)
   enzyme: 2-succinylbenzoate--CoA ligase [Enterococcus faecalis], encoded by menE (EF_0446)
   enzyme: o-succinylbenzoate--CoA ligase [Synechocystis sp. PCC 6803], encoded by menE (Q55182)
   enzyme: 2-succinylbenzoate--CoA ligase [Bacillus subtilis], encoded by menE (BSU30790)
   enzyme: o-succinylbenzoate—CoA ligase [Escherichia coli], encoded by menE (b2260); cofactors: Mg2+; inhibited by Fe2+, Hg2+, diethylpyrocarbonate; located in cytosol
6. H+ + 4-(2'-carboxyphenyl)-4-oxobutyryl-CoA => 1,4-dihydroxy-2-naphthoyl-CoA + H2O (EC 4.1.3.36; NAPHTHOATE-SYN-RXN)
   enzyme: naphthoyl-CoA synthase [Bacillus subtilis], encoded by menB (BSU30800)
   enzyme: 1,4-dihydroxy-2-naphthoyl-CoA synthase [Escherichia coli], encoded by menB (b2262); cofactors: hydrogencarbonate; inhibited by 1,4-dihydroxy-2-naphthoyl-CoA (competitive), nitrate (competitive); located in cytosol
   enzyme: naphthoyl-CoA synthase [Synechocystis sp. PCC 6803], encoded by menB (P73495)
   enzyme: naphthoyl-CoA synthase [Mycobacterium tuberculosis], encoded by menB (Rv0548c)
7. 1,4-dihydroxy-2-naphthoyl-CoA + H2O => H+ + 1,4-dihydroxy-2-naphthoate + coenzyme A (EC 3.1.2.28; RXN-9311)
   enzyme: 1,4-dihydroxy-2-naphthoyl-CoA thioesterase, gene not recorded (protein DHNA-CoA thioesterase)
   enzyme: 1,4-dihydroxy-2-naphthoyl-CoA thiolesterase, gene not recorded (protein PHYLLO [multifunctional])
   enzyme: 1,4-dihydroxy-2-naphthoyl-CoA hydrolase [Synechocystis sp. PCC 6803], encoded by slr0204
   enzyme: 1,4-dihydroxy-2-naphthoyl-CoA thioesterase [Arabidopsis thaliana], encoded by DHNAT2 (At5g48950); located in peroxisome
   enzyme: 1,4-dihydroxy-2-naphthoyl-CoA hydrolase [Escherichia coli], encoded by menI (b1686); located in cytosol
   enzyme: 1,4-dihydroxy-2-naphthoyl-CoA hydrolase [Arabidopsis thaliana], encoded by DHNAT1; located in peroxisome
   enzyme: 1,4-dihydroxy-2-naphthoyl-CoA hydrolase [Arabidopsis thaliana], encoded by PHYLLO; located in chloroplast
8. (2E,6E)-farnesyl diphosphate + 5 isopentenyl diphosphate => all-trans-octaprenyl diphosphate + 5 diphosphate (EC 2.5.1.90; RXN-8992)
   enzyme: all-trans-octaprenyl-diphosphate synthase [Escherichia coli], encoded by ispB (b3187); cofactors: Mg2+; located in cytosol
   enzyme: octaprenyl diphosphate synthase, gene not recorded (protein solanesyl diphosphate synthase monomer)
9. all-trans-octaprenyl diphosphate + 1,4-dihydroxy-2-naphthoate + H+ => demethylmenaquinol-8 + diphosphate + CO2 (EC 2.5.1.74; DMK-RXN)
   enzyme: 1,4-dihydroxy-2-naphthoate octaprenyltransferase [Escherichia coli], encoded by menA (b3930); cofactors: Mg2+; located in inner membrane (sensu Gram-negative Bacteria)
   follows step 7
10. S-adenosyl-L-methionine + demethylmenaquinol-8 => menaquinol-8 + H+ + S-adenosyl-L-homocysteine (EC 2.1.1.163; ADOMET-DMK-METHYLTRANSFER-RXN)
   enzyme: demethylmenaquinone methyltransferase [Escherichia coli], encoded by ubiE (b3833); located in cytosol

Genes (21): ICS1, pchA, vibC, menF, entC, dhbC, irp9, ICS, menD, PHYLLO, menH, menC, menE, menB, slr0204, DHNAT2, menI, DHNAT1, ispB, menA, ubiE
